RHEA:18437: 4-(cytidine 5'-diphospho)-2-C-methyl-D-erythritol kinase (part 3 of 3)

- Prosthecochloris aestuarii (strain DSM 271 / SK 413): ispE, 4-diphosphocytidyl-2-C-methyl-D-erythritol kinase (B4S9D9; by sequence model)
- Proteus mirabilis (strain HI4320): ispE, 4-diphosphocytidyl-2-C-methyl-D-erythritol kinase (B4EVR4; by sequence model)
- Protochlamydia amoebophila (strain UWE25): ispE, 4-diphosphocytidyl-2-C-methyl-D-erythritol kinase (Q6MAT6; by sequence model)
- Pseudarthrobacter chlorophenolicus (strain ATCC 700700 / DSM 12829 / CIP 107037 / JCM 12360 / KCTC 9906 / NCIMB 13794 / A6) (Arthrobacter chlorophenolicus): ispE, 4-diphosphocytidyl-2-C-methyl-D-erythritol kinase (B8HF09; by sequence model)
- Pseudoalteromonas atlantica (strain T6c / ATCC BAA-1087): ispE, 4-diphosphocytidyl-2-C-methyl-D-erythritol kinase (Q15SQ6; by sequence model)
- Pseudoalteromonas translucida (strain TAC 125): ispE, 4-diphosphocytidyl-2-C-methyl-D-erythritol kinase (Q3IK98; by sequence model)
- Pseudomonas aeruginosa (strain ATCC 15692 / DSM 22644 / CIP 104116 / JCM 14847 / LMG 12228 / 1C / PRS 101 / PAO1): ispE, 4-diphosphocytidyl-2-C-methyl-D-erythritol kinase (P42805; by sequence model)
- Pseudomonas aeruginosa (strain LESB58): ispE, 4-diphosphocytidyl-2-C-methyl-D-erythritol kinase (B7V0L5; by sequence model)
- Pseudomonas aeruginosa (strain UCBPP-PA14): ispE, 4-diphosphocytidyl-2-C-methyl-D-erythritol kinase (Q02G05; by sequence model)
- Pseudomonas entomophila (strain DSM 28517 / CCUG 61470 / CECT 7985 / L48): ispE, 4-diphosphocytidyl-2-C-methyl-D-erythritol kinase (Q1IEY5; by sequence model)
- Pseudomonas fluorescens (strain ATCC BAA-477 / NRRL B-23932 / Pf-5): ispE, 4-diphosphocytidyl-2-C-methyl-D-erythritol kinase (Q4K691; by sequence model)
- Pseudomonas fluorescens (strain Pf0-1): ispE, 4-diphosphocytidyl-2-C-methyl-D-erythritol kinase (Q3K6W5; by sequence model)
- Pseudomonas fluorescens (strain SBW25): ispE, 4-diphosphocytidyl-2-C-methyl-D-erythritol kinase (C3KDC2; by sequence model)
- Pseudomonas paraeruginosa (strain DSM 24068 / PA7) (Pseudomonas aeruginosa (strain PA7)): ispE, 4-diphosphocytidyl-2-C-methyl-D-erythritol kinase (A6VC65; by sequence model)
- Pseudomonas putida (strain ATCC 47054 / DSM 6125 / CFBP 8728 / NCIMB 11950 / KT2440): ispE, 4-diphosphocytidyl-2-C-methyl-D-erythritol kinase (Q88PX5; by sequence model)
- Pseudomonas putida (strain ATCC 700007 / DSM 6899 / JCM 31910 / BCRC 17059 / LMG 24140 / F1): ispE, 4-diphosphocytidyl-2-C-methyl-D-erythritol kinase (A5VYG1; by sequence model)
- Pseudomonas putida (strain GB-1): ispE, 4-diphosphocytidyl-2-C-methyl-D-erythritol kinase (B0KND7; by sequence model)
- Pseudomonas putida (strain W619): ispE, 4-diphosphocytidyl-2-C-methyl-D-erythritol kinase (B1JEQ0; by sequence model)
- Pseudomonas savastanoi pv. phaseolicola (strain 1448A / Race 6) (Pseudomonas syringae pv. phaseolicola (strain 1448A / Race 6)): ispE, 4-diphosphocytidyl-2-C-methyl-D-erythritol kinase (Q48MV8; by sequence model)
- Pseudomonas syringae pv. syringae (strain B728a): ispE, 4-diphosphocytidyl-2-C-methyl-D-erythritol kinase (Q4ZXX1; by sequence model)
- Pseudomonas syringae pv. tomato (strain ATCC BAA-871 / DC3000): ispE, 4-diphosphocytidyl-2-C-methyl-D-erythritol kinase (Q888C5; by sequence model)
- Pseudothermotoga lettingae (strain ATCC BAA-301 / DSM 14385 / NBRC 107922 / TMO) (Thermotoga lettingae): ispE, 4-diphosphocytidyl-2-C-methyl-D-erythritol kinase (A8F7B1; by sequence model)
- Psychrobacter arcticus (strain DSM 17307 / VKM B-2377 / 273-4): ispE, 4-diphosphocytidyl-2-C-methyl-D-erythritol kinase (Q4FVB2; by sequence model)
- Psychrobacter cryohalolentis (strain ATCC BAA-1226 / DSM 17306 / VKM B-2378 / K5): ispE, 4-diphosphocytidyl-2-C-methyl-D-erythritol kinase (Q1QED3; by sequence model)
- Psychrobacter sp. (strain PRwf-1): ispE, 4-diphosphocytidyl-2-C-methyl-D-erythritol kinase (A5WHA3; by sequence model)
- Psychromonas ingrahamii (strain DSM 17664 / CCUG 51855 / 37): ispE, 4-diphosphocytidyl-2-C-methyl-D-erythritol kinase (A1STD9; by sequence model)
- Ralstonia nicotianae (strain ATCC BAA-1114 / GMI1000) (Ralstonia solanacearum): ispE, 4-diphosphocytidyl-2-C-methyl-D-erythritol kinase (Q8Y2E0; by sequence model)
- Ralstonia pickettii (strain 12J): ispE, 4-diphosphocytidyl-2-C-methyl-D-erythritol kinase (B2UER7; by sequence model)
- Rhizobium etli (strain ATCC 51251 / DSM 11541 / JCM 21823 / NBRC 15573 / CFN 42): ispE, 4-diphosphocytidyl-2-C-methyl-D-erythritol kinase (Q2KBV2; by sequence model)
- Rhizobium etli (strain CIAT 652): ispE, 4-diphosphocytidyl-2-C-methyl-D-erythritol kinase (B3PRG5; by sequence model)
- Rhizobium johnstonii (strain DSM 114642 / LMG 32736 / 3841) (Rhizobium leguminosarum bv. viciae): ispE, 4-diphosphocytidyl-2-C-methyl-D-erythritol kinase (Q1MKS2; by sequence model)
- Rhizobium leguminosarum bv. trifolii (strain WSM2304): ispE, 4-diphosphocytidyl-2-C-methyl-D-erythritol kinase (B5ZS25; by sequence model)
- Rhizobium meliloti (strain 1021) (Ensifer meliloti) (Sinorhizobium meliloti): ispE, 4-diphosphocytidyl-2-C-methyl-D-erythritol kinase (Q92RM1; by sequence model)
- Rhizorhabdus wittichii (strain DSM 6014 / CCUG 31198 / JCM 15750 / NBRC 105917 / EY 4224 / RW1) (Sphingomonas wittichii): ispE, 4-diphosphocytidyl-2-C-methyl-D-erythritol kinase (A5VDT3; by sequence model)
- Rhodococcus jostii (strain RHA1): ispE, 4-diphosphocytidyl-2-C-methyl-D-erythritol kinase (Q0S4S3; by sequence model)
- Rhodopirellula baltica (strain DSM 10527 / NCIMB 13988 / SH1): ispE, 4-diphosphocytidyl-2-C-methyl-D-erythritol kinase (Q7UEV3; by sequence model)
- Rhodopseudomonas palustris (strain ATCC BAA-98 / CGA009): ispE, 4-diphosphocytidyl-2-C-methyl-D-erythritol kinase (Q6NAZ1; by sequence model)
- Rhodopseudomonas palustris (strain BisA53): ispE, 4-diphosphocytidyl-2-C-methyl-D-erythritol kinase (Q07I91; by sequence model)
- Rhodopseudomonas palustris (strain BisB18): ispE, 4-diphosphocytidyl-2-C-methyl-D-erythritol kinase (Q20YA7; by sequence model)
- Rhodopseudomonas palustris (strain BisB5): ispE, 4-diphosphocytidyl-2-C-methyl-D-erythritol kinase (Q13BT8; by sequence model)
- Rhodopseudomonas palustris (strain HaA2): ispE, 4-diphosphocytidyl-2-C-methyl-D-erythritol kinase (Q2J164; by sequence model)
- Rhodospirillum rubrum (strain ATCC 11170 / ATH 1.1.1 / DSM 467 / LMG 4362 / NCIMB 8255 / S1): ispE, 4-diphosphocytidyl-2-C-methyl-D-erythritol kinase (Q2RXS7; by sequence model)
- Roseobacter denitrificans (strain ATCC 33942 / OCh 114) (Erythrobacter sp. (strain OCh 114)) (Roseobacter denitrificans): ispE, 4-diphosphocytidyl-2-C-methyl-D-erythritol kinase (Q163E9; by sequence model)
- Rubrobacter xylanophilus (strain DSM 9941 / JCM 11954 / NBRC 16129 / PRD-1): ispE, 4-diphosphocytidyl-2-C-methyl-D-erythritol kinase (Q1AXL8; by sequence model)
- Ruegeria pomeroyi (strain ATCC 700808 / DSM 15171 / DSS-3) (Silicibacter pomeroyi): ispE, 4-diphosphocytidyl-2-C-methyl-D-erythritol kinase (Q5LX98; by sequence model)
- Ruthia magnifica subsp. Calyptogena magnifica: ispE, 4-diphosphocytidyl-2-C-methyl-D-erythritol kinase (A1AVE9; by sequence model)
- Saccharophagus degradans (strain 2-40 / ATCC 43961 / DSM 17024): ispE, 4-diphosphocytidyl-2-C-methyl-D-erythritol kinase (Q21FL9; by sequence model)
- Saccharopolyspora erythraea (strain ATCC 11635 / DSM 40517 / JCM 4748 / NBRC 13426 / NCIMB 8594 / NRRL 2338): ispE, 4-diphosphocytidyl-2-C-methyl-D-erythritol kinase (A4F7X3; by sequence model)
- Salinibacter ruber (strain DSM 13855 / M31): ispE, 4-diphosphocytidyl-2-C-methyl-D-erythritol kinase (Q2S4Q4; by sequence model)
- Salinispora arenicola (strain CNS-205): ispE, 4-diphosphocytidyl-2-C-methyl-D-erythritol kinase (A8M223; by sequence model)
- Salinispora tropica (strain ATCC BAA-916 / DSM 44818 / JCM 13857 / NBRC 105044 / CNB-440): ispE, 4-diphosphocytidyl-2-C-methyl-D-erythritol kinase (A4X310; by sequence model)
- Salmonella agona (strain SL483): ispE, 4-diphosphocytidyl-2-C-methyl-D-erythritol kinase (B5F4H2; by sequence model)
- Salmonella arizonae (strain ATCC BAA-731 / CDC346-86 / RSK2980): ispE, 4-diphosphocytidyl-2-C-methyl-D-erythritol kinase (A9MP98; by sequence model)
- Salmonella choleraesuis (strain SC-B67): ispE, 4-diphosphocytidyl-2-C-methyl-D-erythritol kinase (Q57NN2; by sequence model)
- Salmonella enteritidis PT4 (strain P125109): ispE, 4-diphosphocytidyl-2-C-methyl-D-erythritol kinase (B5R3J6; by sequence model)
- Salmonella gallinarum (strain 287/91 / NCTC 13346): ispE, 4-diphosphocytidyl-2-C-methyl-D-erythritol kinase (B5R921; by sequence model)
- Salmonella heidelberg (strain SL476): ispE, 4-diphosphocytidyl-2-C-methyl-D-erythritol kinase (B4TKA8; by sequence model)
- Salmonella paratyphi A (strain AKU_12601): ispE, 4-diphosphocytidyl-2-C-methyl-D-erythritol kinase (B5BI72; by sequence model)
- Salmonella paratyphi A (strain ATCC 9150 / SARB42): ispE, 4-diphosphocytidyl-2-C-methyl-D-erythritol kinase (Q5PCR2; by sequence model)
- Salmonella paratyphi B (strain ATCC BAA-1250 / SPB7): ispE, 4-diphosphocytidyl-2-C-methyl-D-erythritol kinase (A9MW00; by sequence model)
- Salmonella paratyphi C (strain RKS4594): ispE, 4-diphosphocytidyl-2-C-methyl-D-erythritol kinase (C0Q357; by sequence model)
- Salmonella schwarzengrund (strain CVM19633): ispE, 4-diphosphocytidyl-2-C-methyl-D-erythritol kinase (B4TXU6; by sequence model)
- Salmonella typhi: ispE, 4-diphosphocytidyl-2-C-methyl-D-erythritol kinase (Q8Z699; by sequence model)
- Salmonella typhimurium (strain LT2 / SGSC1412 / ATCC 700720): ispE, 4-diphosphocytidyl-2-C-methyl-D-erythritol kinase (P30753)
- Serratia proteamaculans (strain 568): ispE, 4-diphosphocytidyl-2-C-methyl-D-erythritol kinase (A8GDA0; by sequence model)
- Shewanella amazonensis (strain ATCC BAA-1098 / SB2B): ispE, 4-diphosphocytidyl-2-C-methyl-D-erythritol kinase (A1S8R5; by sequence model)
- Shewanella baltica (strain OS155 / ATCC BAA-1091): ispE, 4-diphosphocytidyl-2-C-methyl-D-erythritol kinase (A3D0F8; by sequence model)
- Shewanella baltica (strain OS185): ispE, 4-diphosphocytidyl-2-C-methyl-D-erythritol kinase (A6WSF3; by sequence model)
- Shewanella baltica (strain OS195): ispE, 4-diphosphocytidyl-2-C-methyl-D-erythritol kinase (A9L2D7; by sequence model)
- Shewanella baltica (strain OS223): ispE, 4-diphosphocytidyl-2-C-methyl-D-erythritol kinase (B8E818; by sequence model)
- Shewanella denitrificans (strain OS217 / ATCC BAA-1090 / DSM 15013): ispE, 4-diphosphocytidyl-2-C-methyl-D-erythritol kinase (Q12QS1; by sequence model)
- Shewanella frigidimarina (strain NCIMB 400): ispE, 4-diphosphocytidyl-2-C-methyl-D-erythritol kinase (Q087I7; by sequence model)
- Shewanella halifaxensis (strain HAW-EB4): ispE, 4-diphosphocytidyl-2-C-methyl-D-erythritol kinase (B0TR30; by sequence model)
- Shewanella loihica (strain ATCC BAA-1088 / PV-4): ispE, 4-diphosphocytidyl-2-C-methyl-D-erythritol kinase (A3QH33; by sequence model)
- Shewanella oneidensis (strain ATCC 700550 / JCM 31522 / CIP 106686 / LMG 19005 / NCIMB 14063 / MR-1): ispE, 4-diphosphocytidyl-2-C-methyl-D-erythritol kinase (Q8EAR0; by sequence model)
- Shewanella pealeana (strain ATCC 700345 / ANG-SQ1): ispE, 4-diphosphocytidyl-2-C-methyl-D-erythritol kinase (A8H7A8; by sequence model)
- Shewanella piezotolerans (strain WP3 / JCM 13877): ispE, 4-diphosphocytidyl-2-C-methyl-D-erythritol kinase (B8CQV5; by sequence model)
- Shewanella putrefaciens (strain CN-32 / ATCC BAA-453): ispE, 4-diphosphocytidyl-2-C-methyl-D-erythritol kinase (A4Y3J5; by sequence model)
- Shewanella sediminis (strain HAW-EB3): ispE, 4-diphosphocytidyl-2-C-methyl-D-erythritol kinase (A8FYZ3; by sequence model)
- Shewanella sp. (strain ANA-3): ispE, 4-diphosphocytidyl-2-C-methyl-D-erythritol kinase (A0KT85; by sequence model)
- Shewanella sp. (strain MR-4): ispE, 4-diphosphocytidyl-2-C-methyl-D-erythritol kinase (Q0HFC5; by sequence model)
- Shewanella sp. (strain MR-7): ispE, 4-diphosphocytidyl-2-C-methyl-D-erythritol kinase (Q0HYL1; by sequence model)
- Shewanella sp. (strain W3-18-1): ispE, 4-diphosphocytidyl-2-C-methyl-D-erythritol kinase (A1RNE4; by sequence model)
- Shewanella woodyi (strain ATCC 51908 / MS32): ispE, 4-diphosphocytidyl-2-C-methyl-D-erythritol kinase (B1KDU6; by sequence model)
- Shigella boydii serotype 18 (strain CDC 3083-94 / BS512): ispE, 4-diphosphocytidyl-2-C-methyl-D-erythritol kinase (B2TZV6; by sequence model)
- Shigella boydii serotype 4 (strain Sb227): ispE, 4-diphosphocytidyl-2-C-methyl-D-erythritol kinase (Q31ZQ1; by sequence model)
- Shigella dysenteriae serotype 1 (strain Sd197): ispE, 4-diphosphocytidyl-2-C-methyl-D-erythritol kinase (Q32GZ9; by sequence model)
- Shigella flexneri: ispE, 4-diphosphocytidyl-2-C-methyl-D-erythritol kinase (Q83LD8; by sequence model)
- Shigella flexneri serotype 5b (strain 8401): ispE, 4-diphosphocytidyl-2-C-methyl-D-erythritol kinase (Q0T5I7; by sequence model)
- Shigella sonnei (strain Ss046): ispE, 4-diphosphocytidyl-2-C-methyl-D-erythritol kinase (Q3Z0S6; by sequence model)
- Shouchella clausii (strain KSM-K16) (Alkalihalobacillus clausii): ispE, 4-diphosphocytidyl-2-C-methyl-D-erythritol kinase (Q5WLV8; by sequence model)
- Sinorhizobium medicae (strain WSM419) (Ensifer medicae): ispE, 4-diphosphocytidyl-2-C-methyl-D-erythritol kinase (A6U6N3; by sequence model)
- Sodalis glossinidius (strain morsitans): ispE, 4-diphosphocytidyl-2-C-methyl-D-erythritol kinase (Q2NRS1; by sequence model)
- Solanum lycopersicum (Tomato) (Lycopersicon esculentum): ISPE, 4-diphosphocytidyl-2-C-methyl-D-erythritol kinase, chloroplastic/chromoplastic (P93841)
- Solibacter usitatus (strain Ellin6076): ispE, 4-diphosphocytidyl-2-C-methyl-D-erythritol kinase (Q01QR0; by sequence model)
- Solidesulfovibrio magneticus (strain ATCC 700980 / DSM 13731 / RS-1) (Desulfovibrio magneticus): ispE, 4-diphosphocytidyl-2-C-methyl-D-erythritol kinase (C4XHQ9; by sequence model)
- Sphingopyxis alaskensis (strain DSM 13593 / LMG 18877 / RB2256) (Sphingomonas alaskensis): ispE, 4-diphosphocytidyl-2-C-methyl-D-erythritol kinase (Q1GTW9; by sequence model)
- Staphylococcus aureus (strain COL): ispE, Putative 4-diphosphocytidyl-2-C-methyl-D-erythritol kinase (Q5HII1; by sequence model)
- Staphylococcus aureus (strain JH1): SaurJH1_0529, Putative 4-diphosphocytidyl-2-C-methyl-D-erythritol kinase (A6TYW9; by sequence model)
- Staphylococcus aureus (strain JH9): SaurJH9_0516, Putative 4-diphosphocytidyl-2-C-methyl-D-erythritol kinase (A5IQ47; by sequence model)
- Staphylococcus aureus (strain MRSA252): SAR0496, Putative 4-diphosphocytidyl-2-C-methyl-D-erythritol kinase (Q6GJH6; by sequence model)
- Staphylococcus aureus (strain MSSA476): SAS0452, Putative 4-diphosphocytidyl-2-C-methyl-D-erythritol kinase (Q6GBZ3; by sequence model)
- Staphylococcus aureus (strain MW2): MW0450, Putative 4-diphosphocytidyl-2-C-methyl-D-erythritol kinase (P65182; by sequence model)
- Staphylococcus aureus (strain Mu3 / ATCC 700698): SAHV_0492, Putative 4-diphosphocytidyl-2-C-methyl-D-erythritol kinase (A7WYP4; by sequence model)
- Staphylococcus aureus (strain Mu50 / ATCC 700699): SAV0495, Putative 4-diphosphocytidyl-2-C-methyl-D-erythritol kinase (P65180; by sequence model)
- Staphylococcus aureus (strain N315): SA0453, Putative 4-diphosphocytidyl-2-C-methyl-D-erythritol kinase (P65181; by sequence model)
- Staphylococcus aureus (strain NCTC 8325 / PS 47): SAOUHSC_00466, Putative 4-diphosphocytidyl-2-C-methyl-D-erythritol kinase (Q2G0S8; by sequence model)
- Staphylococcus aureus (strain Newman): NWMN_0458, Putative 4-diphosphocytidyl-2-C-methyl-D-erythritol kinase (A6QEE8; by sequence model)
- Staphylococcus aureus (strain USA300): ispE, Putative 4-diphosphocytidyl-2-C-methyl-D-erythritol kinase (Q2FJE7; by sequence model)
- Staphylococcus aureus (strain bovine RF122 / ET3-1): SAB0444, Putative 4-diphosphocytidyl-2-C-methyl-D-erythritol kinase (Q2YVV0; by sequence model)
- Staphylococcus epidermidis (strain ATCC 12228 / FDA PCI 1200): SE_2288, Putative 4-diphosphocytidyl-2-C-methyl-D-erythritol kinase (Q8CQU6; by sequence model)
- Staphylococcus epidermidis (strain ATCC 35984 / DSM 28319 / BCRC 17069 / CCUG 31568 / BM 3577 / RP62A): ispE, Putative 4-diphosphocytidyl-2-C-methyl-D-erythritol kinase (Q5HRR0; by sequence model)
- Staphylococcus haemolyticus (strain JCSC1435): SH2516, Putative 4-diphosphocytidyl-2-C-methyl-D-erythritol kinase (Q4L3F2; by sequence model)
- Staphylococcus saprophyticus subsp. saprophyticus (strain ATCC 15305 / DSM 20229 / NCIMB 8711 / NCTC 7292 / S-41): SSP2261, Putative 4-diphosphocytidyl-2-C-methyl-D-erythritol kinase (Q49V04; by sequence model)
- Streptococcus agalactiae serotype III (strain NEM316): gbs0149, Putative 4-diphosphocytidyl-2-C-methyl-D-erythritol kinase (Q8E7K5; by sequence model)
- Streptococcus agalactiae serotype Ia (strain ATCC 27591 / A909 / CDC SS700): ispE, Putative 4-diphosphocytidyl-2-C-methyl-D-erythritol kinase (Q3K3L9; by sequence model)
- Streptococcus agalactiae serotype V (strain ATCC BAA-611 / 2603 V/R): ispE, Putative 4-diphosphocytidyl-2-C-methyl-D-erythritol kinase (Q8E245; by sequence model)
- Streptococcus equi subsp. equi (strain 4047): SEQ_0092, Putative 4-diphosphocytidyl-2-C-methyl-D-erythritol kinase (C0MBI2; by sequence model)
- Streptococcus equi subsp. zooepidemicus (strain H70): SZO_00860, Putative 4-diphosphocytidyl-2-C-methyl-D-erythritol kinase (C0MED6; by sequence model)
- Streptococcus equi subsp. zooepidemicus (strain MGCS10565): Sez_0102, Putative 4-diphosphocytidyl-2-C-methyl-D-erythritol kinase (B4U041; by sequence model)
- Streptococcus mutans serotype c (strain ATCC 700610 / UA159): ipk, Putative 4-diphosphocytidyl-2-C-methyl-D-erythritol kinase (Q8DS40; by sequence model)
- Streptococcus uberis (strain ATCC BAA-854 / 0140J): ispE, Putative 4-diphosphocytidyl-2-C-methyl-D-erythritol kinase (B9DSY9; by sequence model)
- Streptomyces avermitilis (strain ATCC 31267 / DSM 46492 / JCM 5070 / NBRC 14893 / NCIMB 12804 / NRRL 8165 / MA-4680): ispE, 4-diphosphocytidyl-2-C-methyl-D-erythritol kinase (Q820G3; by sequence model)
- Streptomyces coelicolor (strain ATCC BAA-471 / A3(2) / M145): ispE, 4-diphosphocytidyl-2-C-methyl-D-erythritol kinase (Q9K3R6; by sequence model)
- Stutzerimonas stutzeri (strain A1501) (Pseudomonas stutzeri): ispE, 4-diphosphocytidyl-2-C-methyl-D-erythritol kinase (A4VPC3; by sequence model)
- Sulfurihydrogenibium sp. (strain YO3AOP1): ispE, 4-diphosphocytidyl-2-C-methyl-D-erythritol kinase (B2V7G0; by sequence model)
- Sulfurimonas denitrificans (strain ATCC 33889 / DSM 1251) (Thiomicrospira denitrificans (strain ATCC 33889 / DSM 1251)): ispE, 4-diphosphocytidyl-2-C-methyl-D-erythritol kinase (Q30TG0; by sequence model)
- Sulfurovum sp. (strain NBC37-1): ispE, 4-diphosphocytidyl-2-C-methyl-D-erythritol kinase (A6Q782; by sequence model)
- Symbiobacterium thermophilum (strain DSM 24528 / JCM 14929 / IAM 14863 / T): ispE, 4-diphosphocytidyl-2-C-methyl-D-erythritol kinase (Q67JC2; by sequence model)
- Synechococcus elongatus (strain ATCC 33912 / PCC 7942 / FACHB-805) (Anacystis nidulans R2): ispE, 4-diphosphocytidyl-2-C-methyl-D-erythritol kinase (Q31RH7; by sequence model)
- Synechococcus sp. (strain ATCC 27144 / PCC 6301 / SAUG 1402/1) (Anacystis nidulans): ispE, 4-diphosphocytidyl-2-C-methyl-D-erythritol kinase (Q5N2S7; by sequence model)
- Synechococcus sp. (strain CC9311): ispE, 4-diphosphocytidyl-2-C-methyl-D-erythritol kinase (Q0I9S4; by sequence model)
- Synechococcus sp. (strain CC9605): ispE, 4-diphosphocytidyl-2-C-methyl-D-erythritol kinase (Q3AKD9; by sequence model)
- Synechococcus sp. (strain CC9902): ispE, 4-diphosphocytidyl-2-C-methyl-D-erythritol kinase (Q3AXF4; by sequence model)
- Synechococcus sp. (strain JA-2-3B'a(2-13)) (Cyanobacteria bacterium Yellowstone B-Prime): ispE, 4-diphosphocytidyl-2-C-methyl-D-erythritol kinase (Q2JLP6; by sequence model)
- Synechococcus sp. (strain JA-3-3Ab) (Cyanobacteria bacterium Yellowstone A-Prime): ispE, 4-diphosphocytidyl-2-C-methyl-D-erythritol kinase (Q2JQU4; by sequence model)
- Synechococcus sp. (strain RCC307): ispE, 4-diphosphocytidyl-2-C-methyl-D-erythritol kinase (A5GTK8; by sequence model)
- Synechococcus sp. (strain WH7803): ispE, 4-diphosphocytidyl-2-C-methyl-D-erythritol kinase (A5GLH6; by sequence model)
- Synechocystis sp. (strain ATCC 27184 / PCC 6803 / Kazusa): ispE, 4-diphosphocytidyl-2-C-methyl-D-erythritol kinase (P72663; by sequence model)
- Syntrophobacter fumaroxidans (strain DSM 10017 / MPOB): ispE, 4-diphosphocytidyl-2-C-methyl-D-erythritol kinase (A0LPG9; by sequence model)
- Syntrophomonas wolfei subsp. wolfei (strain DSM 2245B / Goettingen): ispE, 4-diphosphocytidyl-2-C-methyl-D-erythritol kinase (Q0B0T2; by sequence model)
- Syntrophotalea carbinolica (strain DSM 2380 / NBRC 103641 / GraBd1) (Pelobacter carbinolicus): ispE, 4-diphosphocytidyl-2-C-methyl-D-erythritol kinase (Q3A311; by sequence model)
- Syntrophus aciditrophicus (strain SB): ispE, 4-diphosphocytidyl-2-C-methyl-D-erythritol kinase (Q2LUJ9; by sequence model)
- Thermoanaerobacter pseudethanolicus (strain ATCC 33223 / 39E) (Clostridium thermohydrosulfuricum): ispE, 4-diphosphocytidyl-2-C-methyl-D-erythritol kinase (B0KBH0; by sequence model)
- Thermoanaerobacter sp. (strain X514): ispE, 4-diphosphocytidyl-2-C-methyl-D-erythritol kinase (B0K474; by sequence model)
- Thermobifida fusca (strain YX): ispE, 4-diphosphocytidyl-2-C-methyl-D-erythritol kinase (Q47SX2; by sequence model)
- Thermodesulfovibrio yellowstonii (strain ATCC 51303 / DSM 11347 / YP87): ispE, 4-diphosphocytidyl-2-C-methyl-D-erythritol kinase (B5YG57; by sequence model)
- Thermosipho africanus (strain TCF52B): ispE, 4-diphosphocytidyl-2-C-methyl-D-erythritol kinase (B7IG15; by sequence model)
- Thermosipho melanesiensis (strain DSM 12029 / CIP 104789 / BI429): ispE, 4-diphosphocytidyl-2-C-methyl-D-erythritol kinase (A6LJT9; by sequence model)
- Thermosynechococcus vestitus (strain NIES-2133 / IAM M-273 / BP-1): ispE, 4-diphosphocytidyl-2-C-methyl-D-erythritol kinase (Q8DLJ1; by sequence model)
- Thermotoga maritima (strain ATCC 43589 / DSM 3109 / JCM 10099 / NBRC 100826 / MSB8): ispE, 4-diphosphocytidyl-2-C-methyl-D-erythritol kinase (Q9X1A3; by sequence model)
- Thermotoga petrophila (strain ATCC BAA-488 / DSM 13995 / JCM 10881 / RKU-1): ispE, 4-diphosphocytidyl-2-C-methyl-D-erythritol kinase (A5IMJ0; by sequence model)
- Thermotoga sp. (strain RQ2): ispE, 4-diphosphocytidyl-2-C-methyl-D-erythritol kinase (B1LBU2; by sequence model)
- Thermus thermophilus (strain ATCC BAA-163 / DSM 7039 / HB27): ispE, 4-diphosphocytidyl-2-C-methyl-D-erythritol kinase (Q72GN2; by sequence model)
- Thiobacillus denitrificans (strain ATCC 25259 / T1): ispE, 4-diphosphocytidyl-2-C-methyl-D-erythritol kinase (Q3SLR6; by sequence model)
- Tolumonas auensis (strain DSM 9187 / NBRC 110442 / TA 4): ispE, 4-diphosphocytidyl-2-C-methyl-D-erythritol kinase (C4LBL2; by sequence model)
- Treponema denticola (strain ATCC 35405 / DSM 14222 / CIP 103919 / JCM 8153 / KCTC 15104): ispE, 4-diphosphocytidyl-2-C-methyl-D-erythritol kinase (Q73N18; by sequence model)
- Treponema pallidum (strain DSM 117211 / Nichols): ispE, 4-diphosphocytidyl-2-C-methyl-D-erythritol kinase (O83386; by sequence model)
- Treponema pallidum subsp. pallidum (strain SS14): ispE, 4-diphosphocytidyl-2-C-methyl-D-erythritol kinase (B2S2W8; by sequence model)
- Trichodesmium erythraeum (strain IMS101): ispE, 4-diphosphocytidyl-2-C-methyl-D-erythritol kinase (Q10VR1; by sequence model)
- Trichormus variabilis (strain ATCC 29413 / PCC 7937) (Anabaena variabilis): ispE, 4-diphosphocytidyl-2-C-methyl-D-erythritol kinase (Q3M3F2; by sequence model)
- Tropheryma whipplei (strain TW08/27) (Whipple's bacillus): ispE, 4-diphosphocytidyl-2-C-methyl-D-erythritol kinase (Q83IA0)
- Tropheryma whipplei (strain Twist) (Whipple's bacillus): ispE, 4-diphosphocytidyl-2-C-methyl-D-erythritol kinase (Q83FU3)
- Ureaplasma parvum serovar 3 (strain ATCC 27815 / 27 / NCTC 11736): ispE, 4-diphosphocytidyl-2-C-methyl-D-erythritol kinase (B1AJP1; by sequence model)
- Ureaplasma parvum serovar 3 (strain ATCC 700970): ispE, 4-diphosphocytidyl-2-C-methyl-D-erythritol kinase (Q9PPN9; by sequence model)
- Ureaplasma urealyticum serovar 10 (strain ATCC 33699 / Western): ispE, 4-diphosphocytidyl-2-C-methyl-D-erythritol kinase (B5ZCB5; by sequence model)
- Variovorax paradoxus (strain S110): ispE, 4-diphosphocytidyl-2-C-methyl-D-erythritol kinase (C5CYZ4; by sequence model)
- Verminephrobacter eiseniae (strain EF01-2): ispE, 4-diphosphocytidyl-2-C-methyl-D-erythritol kinase (A1WGH3; by sequence model)
- Vesicomyosocius okutanii subsp. Calyptogena okutanii (strain HA): ispE, 4-diphosphocytidyl-2-C-methyl-D-erythritol kinase (A5CXR1; by sequence model)
- Vibrio atlanticus (strain LGP32) (Vibrio splendidus (strain Mel32)): ispE, 4-diphosphocytidyl-2-C-methyl-D-erythritol kinase (B7VKH0; by sequence model)
- Vibrio campbellii (strain ATCC BAA-1116): ispE, 4-diphosphocytidyl-2-C-methyl-D-erythritol kinase (A7MY79; by sequence model)
- Vibrio cholerae serotype O1 (strain ATCC 39315 / El Tor Inaba N16961): ispE, 4-diphosphocytidyl-2-C-methyl-D-erythritol kinase (Q9KQ23; by sequence model)
- Vibrio cholerae serotype O1 (strain ATCC 39541 / Classical Ogawa 395 / O395): ispE, 4-diphosphocytidyl-2-C-methyl-D-erythritol kinase (A5F684; by sequence model)
- Vibrio cholerae serotype O1 (strain M66-2): ispE, 4-diphosphocytidyl-2-C-methyl-D-erythritol kinase (C3LPI7; by sequence model)
- Vibrio parahaemolyticus serotype O3:K6 (strain RIMD 2210633): ispE, 4-diphosphocytidyl-2-C-methyl-D-erythritol kinase (Q87RN7; by sequence model)
- Vibrio vulnificus (strain CMCP6): ispE, 4-diphosphocytidyl-2-C-methyl-D-erythritol kinase (Q8DFF6; by sequence model)
- Vibrio vulnificus (strain YJ016): ispE, 4-diphosphocytidyl-2-C-methyl-D-erythritol kinase (Q7MMZ0; by sequence model)
- Wigglesworthia glossinidia brevipalpis: ispE, 4-diphosphocytidyl-2-C-methyl-D-erythritol kinase (Q8D2K6; by sequence model)
- Wolbachia pipientis wMel: ispE, 4-diphosphocytidyl-2-C-methyl-D-erythritol kinase (Q73I23; by sequence model)
- Wolbachia sp. subsp. Brugia malayi (strain TRS): ispE, 4-diphosphocytidyl-2-C-methyl-D-erythritol kinase (Q5GTB0; by sequence model)
- Wolbachia sp. subsp. Drosophila simulans (strain wRi): ispE, 4-diphosphocytidyl-2-C-methyl-D-erythritol kinase (C0R2S8; by sequence model)
- Xanthobacter versatilis: ispE, 4-diphosphocytidyl-2-C-methyl-D-erythritol kinase (A7IF36; by sequence model)
- Xanthomonas campestris pv. campestris (strain 8004): ispE, 4-diphosphocytidyl-2-C-methyl-D-erythritol kinase (Q4URC0; by sequence model)
- Xanthomonas campestris pv. campestris (strain ATCC 33913 / DSM 3586 / NCPPB 528 / LMG 568 / P 25): ispE, 4-diphosphocytidyl-2-C-methyl-D-erythritol kinase (Q8PC64; by sequence model)
- Xanthomonas campestris pv. campestris (strain B100): ispE, 4-diphosphocytidyl-2-C-methyl-D-erythritol kinase (B0RUA1; by sequence model)
- Xanthomonas citri pv. citri (strain 306): ispE, 4-diphosphocytidyl-2-C-methyl-D-erythritol kinase (Q8PNU1; by sequence model)
- Xanthomonas euvesicatoria pv. vesicatoria (strain 85-10) (Xanthomonas campestris pv. vesicatoria): ispE, 4-diphosphocytidyl-2-C-methyl-D-erythritol kinase (Q3BX03; by sequence model)
- Xanthomonas oryzae pv. oryzae (strain KACC10331 / KXO85): ispE, 4-diphosphocytidyl-2-C-methyl-D-erythritol kinase (Q5GWR3; by sequence model)
- Xanthomonas oryzae pv. oryzae (strain MAFF 311018): ispE, 4-diphosphocytidyl-2-C-methyl-D-erythritol kinase (Q2NZW6; by sequence model)
- Xylella fastidiosa (strain 9a5c): ispE, 4-diphosphocytidyl-2-C-methyl-D-erythritol kinase (Q9PA75; by sequence model)
- Xylella fastidiosa (strain Temecula1 / ATCC 700964): ispE, 4-diphosphocytidyl-2-C-methyl-D-erythritol kinase (Q87A21; by sequence model)
- Yersinia pestis: ispE, 4-diphosphocytidyl-2-C-methyl-D-erythritol kinase (Q8ZEY1; by sequence model)
- Yersinia pestis (strain Pestoides F): ispE, 4-diphosphocytidyl-2-C-methyl-D-erythritol kinase (A4TJP0; by sequence model)
- Yersinia pestis bv. Antiqua (strain Angola): ispE, 4-diphosphocytidyl-2-C-methyl-D-erythritol kinase (A9QZ11; by sequence model)
- Yersinia pestis bv. Antiqua (strain Antiqua): ispE, 4-diphosphocytidyl-2-C-methyl-D-erythritol kinase (Q1C857; by sequence model)
- Yersinia pestis bv. Antiqua (strain Nepal516): ispE, 4-diphosphocytidyl-2-C-methyl-D-erythritol kinase (Q1CJK4; by sequence model)
- Yersinia pseudotuberculosis serotype I (strain IP32953): ispE, 4-diphosphocytidyl-2-C-methyl-D-erythritol kinase (Q66AX8; by sequence model)
- Yersinia pseudotuberculosis serotype IB (strain PB1/+): ispE, 4-diphosphocytidyl-2-C-methyl-D-erythritol kinase (B2K2Y7; by sequence model)
- Yersinia pseudotuberculosis serotype O:1b (strain IP 31758): ispE, 4-diphosphocytidyl-2-C-methyl-D-erythritol kinase (A7FIG4; by sequence model)
- Yersinia pseudotuberculosis serotype O:3 (strain YPIII): ispE, 4-diphosphocytidyl-2-C-methyl-D-erythritol kinase (B1JM88; by sequence model)
- Zymomonas mobilis subsp. mobilis (strain ATCC 31821 / ZM4 / CP4): ispE, 4-diphosphocytidyl-2-C-methyl-D-erythritol kinase (Q9X3W5; by sequence model)

Literature: PMID:10655484
